Aminophenazone Drug Metabolism Action Pathway (SMP0143759, PW145427)

Organism: Homo sapiens
Category: Metabolite Pathway / Drug Action

Compounds and other labels in the diagram
Aminophenazone